Relations of Homo sapiens MIR548T in Comparative Toxicogenomics Database, through Pathway Commons

MIR548T is affected by methylisothiazolinone [PMID 31629900]; sodium arsenite [PMID 28972549].